MNXR155970: Transport of 13-Docosenoylcoa into Peroxisomes

Reaction: (13Z)-docosenoyl-CoA [side 1] + H(+) [side 2] + ADP [side 2] + phosphate [side 2] = (13Z)-docosenoyl-CoA [side 2] + ATP [side 2] + H2O [side 2]
Mass and charge balanced. Transport between compartments.

The same reaction in each source database:
- BiGG DOCO13ECOAtxc (Transport of 13-Docosenoylcoa into Peroxisomes): ADP C10H12N5O10P2 [cytosol] + H+ [cytosol] + Phosphate [cytosol] + 13-Docosenoyl Coenzyme A [peroxisome] = ATP C10H12N5O13P3 [cytosol] + H2O H2O [cytosol] + 13-Docosenoyl Coenzyme A [cytosol]
- VMH DOCO13ECOAtxc: Water [cytosol] + ATP [cytosol] + 13-docosenoylcoa [cytosol] => h [cytosol] + ADP [cytosol] + hydrogenphosphate [cytosol] + 13-docosenoylcoa [peroxisome]
